SynGO synapse annotation of Tsc2
Organism: Rattus norvegicus
Type: Gene Ontology causal activity model
Rationale: Tsc2+/- hippocampal pyramidal neurons transfected at DIV 21 with EGFP showed immature spines ( more long, thin filopodia) compared the WT. Quantification showed the Tsc2 mutation reduced the width of dendritic protrusions and increased their length.. Experimental description: 24/09/2018 Pim - "In this study, we used spontaneous Tsc2-mutated Eker rats as animal models of TSC11. We first compared dendritic spine morphology of cultured hippocampal neurons of wild type (WT) and heterozygous Eker (Tsc2+/-) rats. At 21 days in vitro (DIV), the dendritic spines of WT neurons displayed mushroom-type spines (Fig. 1a)(top), whereas the dendrites of Tsc2+/- neuron"

Annotated activities:
1. activity of Tsc2 [cell-based assay, confocal microscopy, knockout: PMID 24889507]
   part of: regulation of postsynapse organization (occurs in glutamatergic synapse (part of hippocampal formation)) [PMID 24889507]

Gene products: Tsc2